Pathway figure: 5-HT2A receptor signaling pathways
Paper: Biased Signaling in Psychedelic Action. Daniel Wacker, et al. Annu Rev Pharmacol Toxicol. 2026 Jan;66(1). PMC12928165, F1
Possible Homo sapiens genes, matched automatically to the figure's text: HTR2A, PLA2G1B, PLA2G2A, PLA2G6, PLA2G3, PLA2G5, PLA2G7, PLA2G10, PLA2G12A, PLA2G12B, PLA2G2C, PLA2G2D, PLA2G2E, PLA2G2F, PLA2G4A, PLA2G4C, PLA2G4D, MTG1, GNAO1, GNAI1, GNAI2, GNAI3, GNAT1, GNAT2, GNAT3, GNAZ, HSPG2, PLCE1, PLCZ1, PLCB1, PLCB2, PLCB3, PLCB4, PLCD1, PLCD3, PLCD4, PLCG1, PLCG2, GNAQ, GNA11, GNA14, GNA15, PRRT2, PRKCA, PRKCB, PRKCD, PRKCE, PRKCG, PRKCH, PRKCI, PRKCQ, PRKCZ, PRKD3

Caption: Signaling components stemming from 5-HT2A receptor activation include (a) Gq/11 signaling pathways that activate PLC, leading to IP3 and DAG generation, followed by PKC activation; (b) β-arrestin recruitment, leading to internalization, which is implicated in neuritogenesis and neuroplastic potential and may be due to intracellular sustained signaling; and (c) alternative pathways such as AA generation, which may be due to a pertussis toxin–sensitive or –insensitive Gi/o/z pathway. Abbreviations: 5-HT, 5-hydroxytryptamine; AA, arachidonic acid; DAG, diacylglycerol; ER, endoplasmic reticulum; IP3, inositol-1,4,5-trisphosphate; PKC, protein kinase C; PIP2, phosphatidylinositol 4,5-bisphosphate; PLA2, phospholipase A2; PLC, phospholipase C. Figure created in BioRender; McCorvy J. 2025. https://BioRender.com/zkdc0c4
